Organism: Thermotoga sp. (strain RQ2)

Sub-pathway: AMP from ADP
Step 1 of 1: Adenylate kinase, gene adk (TRQ2_1373), UniProt B1LBL9, EC 2.7.4.3
  AMP + ATP = 2 ADP [RHEA:12973]
  Location: Cytoplasm
  Evidence for the pathway: by sequence model

Sub-pathway: AMP from adenine
Step 1 of 1: Adenine phosphoribosyltransferase, gene apt (TRQ2_1445), UniProt B1LBU1, EC 2.4.2.7
  AMP + diphosphate = 5-phospho-alpha-D-ribose 1-diphosphate + adenine [RHEA:16609]
  Location: Cytoplasm
  Function: Catalyzes a salvage reaction resulting in the formation of AMP, that is energically less costly than de novo synthesis.
  Evidence for the pathway: by sequence model

Pathway: AMP biosynthesis via salvage pathway (purine metabolism) in Thermotoga sp. (strain RQ2).
